Curated chemical-gene interactions, Comparative Toxicogenomics Database
Organism: Rattus norvegicus

Interactions in context:
- the compound analog binds to and results in increased activity of OPRD1 protein (PMID 10753473)

Compound: deltorphin II, Ala(2)- (MeSH C060209)
